ferric nitrilotriacetate
Oncorhynchus keta, Comparative Toxicogenomics Database, MeSH C020326

Effects on cell and tissue processes:
- [manganese chloride co-treated with Epinephrine co-treated with ferric nitrilotriacetate] results in increased DNA modification, in Spermatozoa, Chromosomes, Mammalian (PMID 33012730)
- [[manganese chloride co-treated with Epinephrine co-treated with ferric nitrilotriacetate] results in increased DNA modification] which results in increased abundance of 8-Hydroxy-2'-Deoxyguanosine, in Spermatozoa, Chromosomes, Mammalian (PMID 33012730)
